Organism: Bos taurus
Type: enzyme
General function: Secondary metabolites biosynthesis, transport and catabolism

Associated metabolites
Heme

Protein: Cytochrome P450 2C (UniProt Q863H6, BMDBP01541)